Relations of Homo sapiens HSD17B3 in HumanCyc, through Pathway Commons
Pathway Commons derived these pairs by rule from the database's reactions. Any PMIDs belong to those reactions, and may not test the pair.

HSD17B3 catalyses a step that follows the step catalysed by HSD11B2 [PMID 23685396, 23856005]; SRD5A1 [PMID 23856005]; SRD5A2 [PMID 23856005].
HSD17B3 catalyses a step that precedes the step catalysed by CYP19A1 [PMID 2171939, 2197970, 4370479, 8075637, 8076586, 8547185 and 8 more]; CYP2A6 [PMID 8075637, 23856005]; HSD11B1 [PMID 23685396, 23856005]; SULT2A1 [PMID 7589785, 8075637, 23856005].
HSD17B3 controls consumption of adrenosterone [PMID 23856005].
HSD17B3 controls production of 11-oxotestosterone [PMID 23856005].